Reaction: geranylgeranyl-diphosphate:geranylgeranyl-diphosphate geranylgeranyltransferase (lycopaoctaene-forming)
KEGG reaction R12281

Equation:
2 Geranylgeranyl diphosphate + NADPH + H+ <=> Lycopaoctaene + 2 Diphosphate + NADP+

Compounds:
- NADPH (C00005, C21H30N7O17P3)
- NADP+ (C00006, C21H29N7O17P3)
- Diphosphate (C00013, H4P2O7)
- H+ (C00080, H)
- Geranylgeranyl diphosphate (C00353, C20H36O7P2)
- Lycopaoctaene (C22055, C40H66)

Substrate-product pairs:
- Geranylgeranyl diphosphate / Lycopaoctaene (RC02839)

Enzymes:
- lycopaoctaene synthase (EC 2.5.1.148)

Orthologs:
- lycopaoctaene synthase (LOS, K23152)

Comment:
- multistep reaction (see R02065+R12280)
